Possible Homo sapiens genes, matched automatically to the figure's text: CTNNB1, HLA-DRB1, GSK3B, HEY, GSR, SUFU, SMO

Caption: Summarized signaling pathways for natural product-derived compounds with hair regeneration in DP cells. GS = Geranium sibiricum (L.) extract, IS = Ishige sinicola, R = Resveratrol, PMF = Polygonum multiflorum, MS = Miscanthus sinensis var. purpurascens, Q = quercetin, CM = Centipeda minima (L.) A. Braun & Asch extract, TJ = Trapa japonica, TRF = tocotrienols rich fraction, VD3 = 1α,25-dihydroxyvitamin D3, RGO = red ginseng oil, SP = Salvia plebeian, GB = Ginkgo biloba extract.
Paper: Potential Natural Products Regulation of Molecular Signaling Pathway in Dermal Papilla Stem Cells. Zar Chi Soe, et al. Molecules. 2023 Jul;28(14):5517. PMC10384366, F1
Pathway figure: Natural Products Regulation of Molecular Signaling Pathway in Dermal Papilla Stem Cells
